Relations of Homo sapiens MYL12A in Comparative Toxicogenomics Database, through Pathway Commons
Gene-to-gene relations here were derived automatically, often by joining two papers through a shared chemical. They need not mean that one gene acts on the other.

MYL12A has its state changed by AQP7 [PMID 11972053, 32406909]; AQP9 [PMID 11972053, 19341753, 32406909]; AS3MT [PMID 28537708, 32406909]; CTSL [PMID 23968587, 32406909]; GSTO1 [PMID 16930657, 32406909]; PNP [PMID 12928150, 19248796, 32406909]; SLCO1B1 [PMID 16479312, 32406909].
MYL12A is affected by 17beta-estradiol [PMID 20823114]; 17beta-hydroxy-5alpha-androstan-3-one [PMID 29581250]; Bisphenol B [PMID 34186270]; Delta(9)-tetrahydrocannabinol [PMID 32103029]; aflatoxin B1 [PMID 27153756]; all-trans-retinoic acid [PMID 33167477]; arsenite(3-) [PMID 32406909]; benzo[a]pyrene [PMID 17879257, 27901495]; bisphenol A [PMID 25181051, 29275510, 30903817, 34186270, 34947998]; bisphenol F [PMID 34186270]; bortezomib [PMID 20977926]; bucladesine [PMID 20823114]; cadmium atom [PMID 24376830]; chloropicrin [PMID 26352163]; cisplatin [PMID 27594783]; crocidolite asbestos [PMID 29553831]; curcumin [PMID 17999991]; cyclosporin A [PMID 25562108]; dicrotophos [PMID 28302478]; diuron [PMID 35967413]; doxorubicin [PMID 29385562]; ethyl methanesulfonate [PMID 23649840]; ivermectin [PMID 32959892]; leflunomide [PMID 28988120]; medroxyprogesterone acetate [PMID 20823114].
MYL12A is affected by methotrexate [PMID 21678067]; methyl methanesulfonate [PMID 23649840]; methylmercury chloride [PMID 28001369]; methylparaben [PMID 31745603]; nickel atom [PMID 24768652]; ouabain [PMID 17268060]; quercetin [PMID 21632981]; sodium dodecyl sulfate [PMID 31734321]; torcetrapib [PMID 23228038]; valproic acid [PMID 23179753, 26272509, 28001369].
MYL12A is in a complex with G3BP1.